Target: ACBD4
Organism: Homo sapiens
Identifier: Q8NC06
Protein name: Acyl-CoA-binding domain-containing protein 4

Regulation collected from pathway and interaction resources:
FOXP3 (Forkhead box protein P3) regulates transcription of ACBD4 [HTRIdb; PMID 20554955]

Intercellular roles and location: intracellular, transmembrane, transmembrane predicted